MNXR159697: reaction in the MetaNetX namespace

Reaction: Holo[acp] (MNXM1093092) + 3-oxo-palmitoyl-[acp] (MNXM1093449) + CO2 (MNXM13) = Malonyl acyl carrier protein (MNXM1093341) + Myristoyl-[acp] (MNXM1093406)
Not balanced or not checked.
Compounds:
- Holo[acp] (MNXM1093092; biggM:hacp)
- 3-oxo-palmitoyl-[acp] (MNXM1093449; biggM:o3xopalmacp)
- CO2 (MNXM13; chebi:16526), CO2, charge 0, SMILES O=C=O
- Malonyl acyl carrier protein (MNXM1093341; biggM:malacp)
- Myristoyl-[acp] (MNXM1093406; biggM:myrstacp)

The same reaction in each source database:
- BiGG MMHO: CO2 CO2 + Holo[acp] + 3-oxo-palmitoyl-[acp] = H+ + Malonyl acyl carrier protein + Myristoyl-[acp]
